Cardiac ventricle development enabled by bag3 Drer, dnajb6b Drer, and myh9b Drer
Organism: Danio rerio
Type: Gene Ontology causal activity model
Gene products: bag3, dnajb6b, myh9b

Activities:
1. activity of bag3 [mutant phenotype: PMID 35481478]
   is causally upstream of or within cardiac ventricle development [mutant phenotype: PMID 35481478]
2. activity of myh9b [genetic interaction: PMID 35481478]
   is causally upstream of or within cardiac ventricle development [genetic interaction: PMID 35481478]
3. activity of dnajb6b [genetic interaction: PMID 35481478]
   is causally upstream of or within cardiac ventricle development [genetic interaction: PMID 35481478]